Caption: Model representation of a rat proximal convoluted tubule cell and the adjacent paracellular pathway. The transporters involved in regulatory volume decrease (RVD) and increase (RVI) are respectively shown in dark and light grey. The lateral membrane expresses the same transporters as the basal membrane.
Paper: Cell Volume Regulation in the Proximal Tubule of Rat Kidney. Aurélie Edwards, et al. Bull Math Biol. ;79(11):2512-2533. PMC5660676, Fig. 1
Pathway figure: Model representation of a rat proximal convoluted tubule cell and the adjacent paracellular pathway
